MNXR120295: reaction in the MetaNetX namespace

Reaction: di-trans,octa-cis-undecaprenyl diphosphate (MNXM1364683) + a mature peptidoglycan with (L-alanyl-gamma-D-glutamyl-meso-2,6-diaminopimelate) tripeptide (MNXM148801) = a nascent peptidoglycan with (L-alanyl-gamma-D-glutamyl-meso-2,6-diaminopimelate) tripeptide (MNXM147991)
Not balanced or not checked.
Compounds:
- di-trans,octa-cis-undecaprenyl diphosphate (MNXM1364683; chebi:58405), C55H89O7P2, charge -3, SMILES CC(C)=CCC/C(C)=C/CC/C(C)=C/CC/C(C)=C\CC/C(C)=C\CC/C(C)=C\CC/C(C)=C\CC/C(C)=C\CC/C(C)=C\CC/C(C)=C\CC/C(C)=C\COP(=O)([O-])OP(=O)([O-])[O-]
- a mature peptidoglycan with (L-alanyl-gamma-D-glutamyl-meso-2,6-diaminopimelate) tripeptide (MNXM148801; metacycM:CPD-17987), C34H51N6O19*, charge -2, SMILES [*]O[C@H]1[C@H](O)[C@@H](NC(C)=O)[C@H](O[C@@H]2C3COC(O3)[C@H](NC(C)=O)[C@H]2O[C@H](C)C(=O)N[C@@H](C)C(=O)N[C@H](CCC(=O)N[C@@H](CCC[C@@H]([NH3+])C(=O)[O-])C(=O)[O-])C(=O)[O-])O[C@@H]1CO
- a nascent peptidoglycan with (L-alanyl-gamma-D-glutamyl-meso-2,6-diaminopimelate) tripeptide (MNXM147991; metacycM:CPD-17968), C89H141N6O26P2*, charge -4, SMILES [*]O[C@H]1[C@H](O)[C@@H](NC(C)=O)[C@H](O[C@H]2[C@H](O[C@H](C)C(=O)N[C@@H](C)C(=O)N[C@H](CCC(=O)N[C@@H](CCC[C@@H]([NH3+])C(=O)[O-])C(=O)[O-])C(=O)[O-])[C@@H](NC(C)=O)[C@@H](OP(=O)([O-])OP(=O)([O-])OC/C=C(/C)CC/C=C(/C)CC/C=C(/C)CC/C=C(/C)CC/C=C(/C)CC/C=C(/C)CC/C=C(/C)CC/C=C(/C)CC/C=C(\C)CC/C=C(\C)CCC=C(C)C)O[C@@H]2CO)O[C@@H]1CO

The same reaction in each source database:
- MetaCyc RXN-16688: a nascent peptidoglycan with (L-alanyl-gamma-D-glutamyl-meso-2,6-diaminopimelate) tripeptide => a mature peptidoglycan with (L-alanyl-gamma-D-glutamyl-meso-2,6-diaminopimelate) tripeptide + di-trans,octa-cis-undecaprenyl diphosphate + H+
